Bcat1 (MGI:MGI:104861)
GO-CAM causal activity model. Organism: Mus musculus.

Annotated activities:
- Bcat1 has branched-chain-amino-acid:2-oxoglutarate transaminase activity [direct assay: PMID 14755340]
- Bcat1 acts causally upstream of or within branched-chain amino acid catabolic process [direct assay: PMID 14755340]
Other statements:
- Bcat1 (located in cytosol) [direct assay: PMID 14755340]
- Bcat1 (located in mitochondrion) [high throughput direct assay: PMID 18614015]